Drug: Monosodium fumarate (JAN)
KEGG drug D09832

[Properties]
- Formula: C4H3O4. Na
- Exact mass: 137.9929
- Mol weight: 138.05

[Efficacy]
- Pharmaceutic aid (acidulant)

[Cross-references]
- CAS: 5873-57-4
- PubChem: 124490571
- ChEBI: 115087
- LigandBox: D09832
